# UHRF1 (ubiquitin like with PHD and ring finger domains 1)

Organism: Homo sapiens
Source: UbiBrowser, known E3 ligase substrates

E3 family: RING

Substrates (7):
- DNMT1 (DNA methyltransferase 1): PMID 21268065
- ESR1 (estrogen receptor 1): The molecular biological studies show that UHRF1 localizes in the nuclear and interact with ERalpha via its SRA domain, which subsequently inhibits K48-linked ubiquitination of ERalpha and enhances ERalpha stability.; PMID 35666346
- H2BC21 (H2B clustered histone 21): Here we present evidence that UHRF1 and USP7 oppositely control ubiquitination of histones H3 and H2B in S phase of the cell cycle and that DNMT1 binds both ubiquitinated H3 and H2B; PMID 32884836
- H3C1 (H3 clustered histone 1): PMID 17967883
- KIF11 (kinesin family member 11): Taken together, these data indicated that UHRF1 directly induced the K63-linked ubiquitination of EG5 through its E3 ligase activity.; PMID 37728657
- PML (PML nuclear body scaffold): PMID 22945642
- TP53 (tumor protein p53): Ubiquitin E3 ligase UHRF1 regulates p53 ubiquitination and p53-dependent cell apoptosis in clear cell Renal Cell Carcinoma; PMID 26102039
